Possible Homo sapiens genes, matched automatically to the figure's text: RHOA, CCM2, SMURF1, KRIT1, CDC42

Caption: (A)Cadherins, HEG1 and integrins are three transmembrane receptors connected to CCM proteins or functions. All three receptors are already known to play in different steps of vessel morphogenesis. Possible cross-talks between their dependent signaling pathways through CCM proteins are represented by arrows.(B)CCM2 is a scaffold for small GTPases of the Rho family and for p38MAPK kinase. It is involved in actin cytoskeleton remodeling through scaffolfing of Rac, activation of the p38 MAPK kinase pathway and proteosomal degradation of RhoA. CCM2 could also be involved directly or indirectly in Cdc42 activation. As a result, cell-cell junctions, cell polarity and lumen formation are likely dependent on CCM2 signaling.
Paper: Recent insights into cerebral cavernous malformations: a complex jigsaw puzzle under construction. Eva Faurobert, et al. FEBS J. ;277(5):1084-1096. PMC3076058, F2
Pathway figure: Recent insights into cerebral cavernous malformations: a complex jigsaw puzzle under construction
